# zDHHC palmitoyltransferase 3
Class: enzyme
Family: Acyltransferases
Genes: human ZDHHC3; mouse Zdhhc3; rat Zdhhc3

Ligands:
- benzosceptrin C (inhibitor, binding; pKd 6.4; human; PMID 38237597)